ptprea (ZFIN:ZDB-GENE-100714-1)
Organism: Danio rerio
Type: Gene Ontology causal activity model

Annotated activities:
- ptprea acts causally upstream of or within convergent extension involved in gastrulation [PMID 20188722]